One subsystem of iECB_1328, a genome-scale metabolic model of Escherichia coli B str. REL606: 3 reactions and 5 genes.

1. D Galactosamine transport via PEPPyr  periplasm
   D Galactosamine [periplasm] + Phosphoenolpyruvate [cytosol] → D Galactosamine 6 phosphate [cytosol] + Pyruvate [cytosol]
   Genes: agaF and agaB and agaC and agaD

2. N Acetyl D Galactosamine 6 phosphate isomerase, EC 5.3.1.-
   D Galactosamine 6 phosphate + H2O → Ammonium + D-Tagatose 6-phosphate  (cytosol)
   Genes: agaI

3. D Galactosamine 6 phosphate isomerase
   N Acetyl D galactosamine 6 phosphate + H2O → D Galactosamine 6 phosphate + Ammonium  (cytosol)
   Genes: agaI

Subsystem: Alternate Carbon source